NAD(+) biosynthesis in Xanthomonas campestris pv. campestris (strain B100)

Class: Cofactor biosynthesis

Sub-pathway: nicotinate D-ribonucleotide from nicotinate
Step 1 of 1: Nicotinate phosphoribosyltransferase, gene pncB (xcc-b100_3674), UniProt B0RVE9, EC 6.3.4.21
  5-phospho-alpha-D-ribose 1-diphosphate + nicotinate + ATP + H2O = nicotinate beta-D-ribonucleotide + ADP + phosphate + diphosphate [RHEA:36163]
  Evidence for the pathway: by sequence model

Sub-pathway: quinolinate from L-kynurenine
Step 1 of 3: Kynurenine 3-monooxygenase, gene kmo (xcc-b100_2708), UniProt B0RV00, EC 1.14.13.9
  L-kynurenine + NADPH + O2 + H(+) = 3-hydroxy-L-kynurenine + NADP(+) + H2O [RHEA:20545]
  Cofactors: FAD
  Function: Catalyzes the hydroxylation of L-kynurenine (L-Kyn) to form 3-hydroxy-L-kynurenine (L-3OHKyn). Required for synthesis of quinolinic acid.
  Evidence for the pathway: by sequence model
Step 2 of 3: Kynureninase, gene kynU (xcc-b100_2707), UniProt B0RUZ9, EC 3.7.1.3
  L-kynurenine + H2O = anthranilate + L-alanine + H(+) [RHEA:16813]
  3-hydroxy-L-kynurenine + H2O = 3-hydroxyanthranilate + L-alanine + H(+) [RHEA:25143]
  Cofactors: pyridoxal 5'-phosphate
  Function: Catalyzes the cleavage of L-kynurenine (L-Kyn) and L-3-hydroxykynurenine (L-3OHKyn) into anthranilic acid (AA) and 3-hydroxyanthranilic acid (3-OHAA), respectively.
  Evidence for the pathway: by sequence model
Step 3 of 3: 3-hydroxyanthranilate 3,4-dioxygenase, gene nbaC (xcc-b100_2705), UniProt B0RUZ7, EC 1.13.11.6
  3-hydroxyanthranilate + O2 = (2Z,4Z)-2-amino-3-carboxymuconate 6-semialdehyde [RHEA:17953]
  Cofactors: Fe(2+)
  Evidence for the pathway: by sequence model
